Angelman syndrome
KEGG disease H01732
Category: Chromosomal abnormality

Angelman syndrome (AS) and Prader-Willi syndrome (PWS) are the most studied genomic-imprinting disorders mapped to chromosome 15q11-q13. Lack of a functional maternal copy of UBE3A, a gene within 15q11-q13, causes AS. PWS and AS have characteristic neurologic, developmental, and behavioral phenotypes plus other structural and functional abnormalities. However, the cognitive and neurologic impairment is more severe in AS, including seizures and ataxia.

Genes:
UBE3A (ubiquitin protein ligase E3A)

Pathways:
Ubiquitin mediated proteolysis (hsa04120)

Classification:
Human diseases in ICD-11 classification > 20 Developmental anomalies > LD90  Conditions with disorders of intellectual development as a relevant clinical feature

Comment:
See also H00478 Prader-Willi syndrome (PWS).

Cross-references:
ICD-11: LD90.0
MeSH: D017204
OMIM: 105830

References:
Cassidy SB et al. Prader-Willi and Angelman syndromes: sister imprinted disorders.
Mabb AM et al. Angelman syndrome: insights into genomic imprinting and neurodevelopmental phenotypes. Trends Neurosci 34:293-303 (2011) doi:10.1016/j.tins.2011.04.001
Horsthemke B and Wagstaff J. Mechanisms of imprinting of the Prader-Willi/Angelman region. Am J Med Genet A 146A:2041-52 (2008) doi:10.1002/ajmg.a.32364
Greer PL et al. The Angelman Syndrome protein Ube3A regulates synapse development by ubiquitinating arc. Cell 140:704-16 (2010) doi:10.1016/j.cell.2010.01.026
